MNXR119510: reaction in the MetaNetX namespace

Reaction: 4-sulfoacetophenone + H(+) + O2 + NADPH = 4-sulfophenyl acetate + NADP(+) + H2O
Mass and charge balanced.
EC numbers: 1.14.13

The same reaction in each source database:
- MetaCyc RXN-15637: 4-sulfoacetophenone + NADPH + H+ + dioxygen => 4-sulfophenyl acetate + NADP+ + H2O
- ModelSEED rxn40819: NADPH + O2 + H+ + 4-acetylbenzenesulfonate = H2O + NADP + 4-acetyloxybenzenesulfonic acid
